MetaCyc pathway class: Gibberellin Inactivation

ModelSEED biochemistry holds 29 reactions in this class.

Broader classes: Plant Hormone Degradation; Inactivation; Hormone Degradation; Activation/Inactivation/Interconversion; Metabolic Clusters; Degradation/Utilization/Assimilation

Pathways whose reactions all fall in this class (3):
- gibberellin inactivation I (2β-hydroxylation) (10 reactions)
- gibberellin inactivation II (methylation) (4 reactions)
- gibberellin inactivation III (epoxidation) (15 reactions)